ATG3: innate immunity interactions
Curated in InnateDB. Organism: Homo sapiens.

ATG3 interacts with ATG12 (physical association). anti tag coimmunoprecipitation, epithelial cell, embryonic kidney cell line, PMID 12207896; affinity chromatography technology, PMID 20562859; affinity chromatography technology, PMID 11825910; affinity chromatography technology, PMID 20723759
ATG3 interacts with CFLAR (physical association; CFLAR dna). coimmunoprecipitation, lymphocyte, lymphoma cell line, PMID 19838173; affinity chromatography technology, PMID 19838173
ATG3 interacts with FNBP1L (physical association). anti tag coimmunoprecipitation, epithelial cell, embryonic kidney cell line, PMID 19342671; affinity chromatography technology, PMID 19342671
Complex of 3 interactors (physical association). anti tag coimmunoprecipitation, epithelial cell, embryonic kidney cell line, PMID 12207896
MAP1LC3A interacts with ATG3 (physical association). pull down, epithelial cell, embryonic kidney cell line, PMID 19838173; affinity chromatography technology, PMID 20562859; affinity chromatography technology, PMID 19838173